Ivermectin
Gallus gallus, Comparative Toxicogenomics Database, MeSH D007559

Ivermectin results in increased expression of protein:
- ABCG2 (PMID 35924758)

Ivermectin results in increased expression of mRNA:
- NR1I3 (PMID 35924758)

Interactions in context:
- Ivermectin results in increased expression of and results in increased activity of ABCG2 protein (PMID 35924758)
- Ivermectin results in increased expression of and results in increased stability of ABCG2 mRNA (PMID 35924758)
- NR1I3 promotes the reaction [Ivermectin results in increased expression of ABCG2 mRNA] (PMID 35924758)
- NR1I3 promotes the reaction [Ivermectin results in increased expression of ABCG2 protein] (PMID 35924758)
- Ivermectin results in increased expression of and results in increased localization of NR1I3 protein (PMID 35924758)
- Ivermectin results in increased expression of and results in increased stability of NR1I3 mRNA (PMID 35924758)
